A KEGG ortholog group

[Pathways]
MAPK signaling pathway - plant (map04016)

Name of this ortholog: vegetative storage protein 2
KEGG ortholog K20728
Symbol: VSP2

[Genes in model organisms]
Arabidopsis thaliana (thale cress): VSP2

[References]
Utsugi S et al. Arabidopsis thaliana vegetative storage protein (VSP) genes: gene organization and tissue-specific expression. Plant Mol Biol 38:565-76 (1998) PMID:9747802
